Pathway figure: Post-Transcriptional Silencing of Flavonol Synthase mRNA in Tobacco Leads to Fruits with Arrested Seed Set
Paper: Post-Transcriptional Silencing of Flavonol Synthase mRNA in Tobacco Leads to Fruits with Arrested Seed Set. Monika Mahajan, et al. PLoS One. 2011;6(12):e28315. PMC3228754, F1

Caption: The pathway normally active in tobacco leaves and inflorescence, leading to flavonols and anthocyanin production, is indicated by solid arrows. Whereas dashed arrows indicate the minor pathway in tobacco that leads to flavan-3-ols (catechin and epicatechin) synthesis. Abbreviations: CHS, Chalcone synthase; CHI, chalcone isomerase; F3H, flavanone 3-hydroxylase; FLS, flavonol synthase; DFR, dihydroflavonol 4-reductase; ANS, anthocyanidin synthase; LAR, leucoanthocyanidin reductase; ANR, anthocyanidin reductase.
